SynGO synapse annotation of Rpl29
Organism: Mus musculus
Type: Gene Ontology causal activity model
Rationale: 14/5/2018 Pim rule: NAS_CPLX_2 rationale: Polyribosomes are present in dendritic spines (PMID:12165474, electron microscopy). The ribosome is the central holoenzyme in the process of "translation (GO:0006412)". RL29 is a generally accepted constituent of the ribosome that together with other ribosomal subunits contributes to the intrinsic activity of the ribosomal complex.. No functions of RL29 are known independent from the ribosomal complex. Inference to term "translation (GO:0006412)" occurs_in "postsynapse (GO:0098794:)" is trivial. C_ref CC: PMID:12165474 (dendritic spine head) P_inf CC: SynGO ID #604 P_inf CC additional: - Bayes et al.(2012), PMID:23071613, TableS1, prep:psd - Distler et al.(2014), PMID:25211037, Table S1, prep:synapse Complex membership: RL29 protein is a fixed member of the 60S ribosomal subunit complex. - Shown in crystal structure (PMID:28138070, see Fig.1, name: eL29) - GO annotations to "structural constituent of ribosome (GO:0003735)" (ISO and IEA). Experimental description: Briefly adult mouse brains (2-16 months, 20 animals, 10 g wet weight) were homogenized ... p. 915
Gene products: Rpl29

Annotated activities:
1. activity of Rpl29 [PMID 16452087]
   part of: translation at postsynapse [PMID 16452087]